Pathway figure: Proposed mechanism by which miR-125b regulates ALS microglia phenotype and toxicity
Paper: MicroRNA-125b regulates microglia activation and motor neuron death in ALS. C Parisi, et al. Cell Death Differ. 2016 Mar;23(3):531-541. PMC5072447, F9
Candidate Homo sapiens genes, from OCR of the figure and alias matching: TNF, TLR1, TLR2, TLR3, TLR4, TLR5, TLR6, TLR7, TLR8, TLR9, TLR10, IRF6, P2RX7, TNFAIP3, IGKV1-27, CYBB, NFKB1, RELA, RELB, REL, NFKB2, NCF2

Caption: Proposed mechanism by which miR-125b regulates ALS microglia phenotype and toxicity. In microglia, classical NF-κB/P65 pathway is activated by inflammatory stimuli such as ATP acting on P2X7r or LPS acting on Toll-like receptor (TLR). Once activated, P65 allows transcription of several inflammatory genes (TNFα, Ncf2, NOX2) together with NF-κB negative regulators, among which A20 is necessary to correctly stop the inflammatory response. In ALS microglia, miR-125b is upregulated in response to inflammatory stimuli and negatively regulates A20 protein production, resulting in persistent NF-κB activation and release of toxic factors affecting MN survival
